OPRM1
Organism: Homo sapiens
Protein name: Mu-type opioid receptor

Receptors in cell-cell communication lists:
GJA4 (Gap junction alpha-4 protein): listed by Cellinker (via LIANA)
VAPA (Vesicle-associated membrane protein-associated protein A): listed by Cellinker (via LIANA)
WLS (Protein wntless homolog): listed by Cellinker (via LIANA)